Dimethylformamide
Mus musculus, Comparative Toxicogenomics Database, MeSH D004126

Dimethylformamide results in increased expression of protein:
- Adgre1, Gclc, Hmox1, Nfe2l2, Nlrp3, Nos2, Nqo1, Ptgs2, Pycard, Sod1 (PMID 37995826)
- Hsp90b1 (PMID 31501917)

Dimethylformamide results in increased expression of mRNA:
- Ccl2, Il1b, Il6, Nos2, Tnf (PMID 37995826)
- Fbxw21, Sod1, Zp2 (PMID 35238128)

Dimethylformamide results in decreased expression of mRNA:
- Arg1, Cd163, Mrc1, Mrc2 (PMID 37995826)
- Trim28 (PMID 35238128)

Dimethylformamide results in increased phosphorylation of protein:
- Chuk, Nfkbia, Rela (PMID 37995826)

Dimethylformamide results in increased activity of protein:
- Got1, Ldha (PMID 37995826)
- Gpt (PMID 31501917)

Dimethylformamide results in increased secretion of protein:
- Tnf (PMID 37995826)

Interactions in context:
- allyl methyl disulfide inhibits the reaction [Dimethylformamide results in increased expression of ADGRE1 protein] (PMID 37995826)
- allyl methyl disulfide inhibits the reaction [Dimethylformamide results in increased expression of and results in increased cleavage of CASP1 protein] (PMID 37995826)
- Dimethylformamide results in increased expression of and results in increased cleavage of CASP1 protein (PMID 37995826)
- allyl methyl disulfide inhibits the reaction [Dimethylformamide results in increased expression of CCL2 mRNA] (PMID 37995826)
- allyl methyl disulfide inhibits the reaction [Dimethylformamide results in increased phosphorylation of CHUK protein] (PMID 37995826)
- allyl methyl disulfide inhibits the reaction [Dimethylformamide results in decreased activity of CYP2E1 protein] (PMID 37995826)
- CYP2E1 protein affects the reaction [Dimethylformamide results in increased activity of GPT protein] (PMID 31501917)
- CYP2E1 protein affects the reaction [Dimethylformamide results in increased expression of HSP90B1 protein] (PMID 31501917)
- CYP2E1 protein results in increased susceptibility to Dimethylformamide (PMID 31501917)
- Dimethylformamide results in decreased expression of and results in decreased activity of CYP2E1 protein (PMID 37995826)
- allyl methyl disulfide inhibits the reaction [Dimethylformamide results in increased expression of GCLC protein] (PMID 37995826)
- allyl methyl disulfide inhibits the reaction [Dimethylformamide results in increased activity of GOT1 protein] (PMID 37995826)
- allyl methyl disulfide inhibits the reaction [Dimethylformamide results in increased activity of GPT protein] (PMID 37995826)
- allyl methyl disulfide inhibits the reaction [Dimethylformamide results in increased expression of HMOX1 protein] (PMID 37995826)
- allyl methyl disulfide inhibits the reaction [Dimethylformamide results in increased expression of and results in increased cleavage of IL1B protein] (PMID 37995826)
- allyl methyl disulfide inhibits the reaction [Dimethylformamide results in increased expression of and results in increased secretion of IL1B protein] (PMID 37995826)
- allyl methyl disulfide inhibits the reaction [Dimethylformamide results in increased expression of IL1B mRNA] (PMID 37995826)
- Dimethylformamide results in increased expression of and results in increased cleavage of IL1B protein (PMID 37995826)
- Dimethylformamide results in increased expression of and results in increased secretion of IL1B protein (PMID 37995826)
- allyl methyl disulfide inhibits the reaction [Dimethylformamide results in increased expression of and results in increased secretion of IL6 protein] (PMID 37995826)
- allyl methyl disulfide inhibits the reaction [Dimethylformamide results in increased expression of IL6 mRNA] (PMID 37995826)
- Dimethylformamide results in increased expression of and results in increased secretion of IL6 protein (PMID 37995826)
- allyl methyl disulfide inhibits the reaction [Dimethylformamide results in increased activity of LDHA protein] (PMID 37995826)
- allyl methyl disulfide inhibits the reaction [Dimethylformamide results in increased expression of NFE2L2 protein] (PMID 37995826)
- allyl methyl disulfide inhibits the reaction [Dimethylformamide results in increased phosphorylation of NFKBIA protein] (PMID 37995826)
- allyl methyl disulfide inhibits the reaction [Dimethylformamide results in increased expression of NLRP3 protein] (PMID 37995826)
- allyl methyl disulfide inhibits the reaction [Dimethylformamide results in increased expression of NOS2 mRNA] (PMID 37995826)
- allyl methyl disulfide inhibits the reaction [Dimethylformamide results in increased expression of NOS2 protein] (PMID 37995826)
- allyl methyl disulfide inhibits the reaction [Dimethylformamide results in increased expression of NQO1 protein] (PMID 37995826)
- allyl methyl disulfide inhibits the reaction [Dimethylformamide results in increased expression of PTGS2 protein] (PMID 37995826)
- allyl methyl disulfide inhibits the reaction [Dimethylformamide results in increased expression of PYCARD protein] (PMID 37995826)
- allyl methyl disulfide inhibits the reaction [Dimethylformamide results in increased expression of and results in increased phosphorylation of RELA protein] (PMID 37995826)
- allyl methyl disulfide inhibits the reaction [Dimethylformamide results in increased phosphorylation of RELA protein] (PMID 37995826)
- Dimethylformamide results in increased expression of and results in increased phosphorylation of RELA protein (PMID 37995826)
- allyl methyl disulfide inhibits the reaction [Dimethylformamide results in increased expression of SOD1 protein] (PMID 37995826)
- allyl methyl disulfide inhibits the reaction [Dimethylformamide results in increased expression of and results in increased secretion of TNF protein] (PMID 37995826)
- allyl methyl disulfide inhibits the reaction [Dimethylformamide results in increased expression of TNF mRNA] (PMID 37995826)
- allyl methyl disulfide inhibits the reaction [Dimethylformamide results in increased secretion of TNF protein] (PMID 37995826)
- Dimethylformamide results in increased expression of and results in increased secretion of TNF protein (PMID 37995826)

Effects on cell and tissue processes:
- Dimethylformamide results in decreased embryonic cleavage, in Zygote (PMID 35238128)
- Dimethylformamide affects endoplasmic reticulum organization, in Oocytes (PMID 35238128)
- Dimethylformamide results in decreased female pronucleus assembly, in Zygote (PMID 35238128)
- allyl methyl disulfide inhibits the reaction [Dimethylformamide results in increased glutathione catabolic process], in Liver (PMID 37995826)
- Dimethylformamide results in increased glutathione catabolic process, in Liver (PMID 37995826)
- Dimethylformamide affects Golgi organization, in Oocytes (PMID 35238128)
- Dimethylformamide affects intracellular distribution of mitochondria, in Oocytes (PMID 35238128)
- CYP2E1 protein affects the reaction [Dimethylformamide results in increased L-aspartate:2-oxoglutarate aminotransferase activity], in Serum (PMID 31501917)
- Dimethylformamide results in increased L-aspartate:2-oxoglutarate aminotransferase activity, in Serum (PMID 31501917)
- allyl methyl disulfide inhibits the reaction [Dimethylformamide results in increased leukocyte migration involved in inflammatory response], in Liver (PMID 37995826)
- Dimethylformamide results in increased leukocyte migration involved in inflammatory response, in Ear Auricle, Dermis (PMID 28826779)
- Dimethylformamide results in increased leukocyte migration involved in inflammatory response, in Liver (PMID 37995826)
- Dimethylformamide results in increased lipid catabolic process, in Liver (PMID 31501917)
- [Dimethylformamide results in increased lipid catabolic process] which results in increased abundance of Malondialdehyde, in Liver (PMID 31501917)
- Dimethylformamide results in decreased male pronucleus assembly, in Zygote (PMID 35238128)
- Dimethylformamide affects meiosis I, in Oocytes (PMID 35238128)
- [Dimethylformamide affects meiosis I] which results in decreased polar body extrusion after meiotic divisions, in Oocytes (PMID 35238128)
- Melatonin inhibits the reaction [Dimethylformamide affects meiosis I], in Oocytes (PMID 35238128)
- Melatonin inhibits the reaction [[Dimethylformamide affects meiosis I] which results in decreased polar body extrusion after meiotic divisions], in Oocytes (PMID 35238128)
- Dimethylformamide results in decreased meiotic metaphase I plate congression, in Oocytes (PMID 35238128)
- Dimethylformamide results in decreased meiotic spindle organization, in Oocytes (PMID 35238128)
- Dimethylformamide results in decreased meiotic telophase I, in Oocytes (PMID 35238128)
- CYP2E1 protein affects the reaction [Dimethylformamide results in increased necrotic cell death], in Liver (PMID 31501917)
- Dimethylformamide results in increased necrotic cell death, in Liver (PMID 31501917)
- Dimethylformamide results in increased negative regulation of fertilization, in Oocytes (PMID 35238128)
- Dimethylformamide results in increased negative regulation of histone H3-K27 acetylation, in Oocytes (PMID 35238128)
- Dimethylformamide results in increased negative regulation of histone H3-K9 acetylation, in Oocytes (PMID 35238128)
- Dimethylformamide results in increased negative regulation of histone H3-K9 trimethylation, in Oocytes (PMID 35238128)
- Dimethylformamide results in increased negative regulation of histone H4-K16 acetylation, in Oocytes (PMID 35238128)
- Dimethylformamide results in increased negative regulation of mitochondrial membrane potential, in Oocytes (PMID 35238128)
- Dimethylformamide results in increased negative regulation of mitochondrion organization, in Oocytes (PMID 35238128)
- Dimethylformamide results in increased negative regulation of oocyte maturation, in Oocytes (PMID 35238128)
- Melatonin inhibits the reaction [Dimethylformamide results in increased negative regulation of oocyte maturation], in Oocytes (PMID 35238128)
- allyl methyl disulfide inhibits the reaction [Dimethylformamide results in increased NLRP3 inflammasome complex], in Liver (PMID 37995826)
- Dimethylformamide results in increased NLRP3 inflammasome complex, in Liver (PMID 37995826)
- allyl methyl disulfide inhibits the reaction [Dimethylformamide results in increased positive regulation of inflammatory response], in Liver (PMID 37995826)
- Dimethylformamide results in increased positive regulation of inflammatory response, in Liver (PMID 37995826)
- Dimethylformamide results in increased positive regulation of neutrophil extravasation, in Ear Auricle, Epidermis (PMID 28826779)
- allyl methyl disulfide inhibits the reaction [Dimethylformamide results in increased positive regulation of reactive oxygen species biosynthetic process], in Liver (PMID 37995826)
- Dimethylformamide results in increased positive regulation of reactive oxygen species biosynthetic process, in Oocytes (PMID 35238128)
- Dimethylformamide results in increased positive regulation of reactive oxygen species biosynthetic process, in Liver (PMID 37995826)
- Melatonin inhibits the reaction [Dimethylformamide results in increased positive regulation of reactive oxygen species biosynthetic process], in Oocytes (PMID 35238128)
